RHEA:80111: 4-hydroxylamino-2,6-dinitrotoluene + NADPH + H(+) = 4-amino-2,6-dinitrotoluene + NADP(+) + H2O

Left side:
- 4-hydroxylamino-2,6-dinitrotoluene: CHEBI:20408; formula C7H7N3O5, charge 0; SMILES Cc1c([N+](=O)[O-])cc(NO)cc1[N+](=O)[O-]
- NADPH [NADPH(4−)]: CHEBI:57783; formula C21H26N7O17P3, charge -4; SMILES NC(=O)C1=CN([C@@H]2O[C@H](COP(=O)([O-])OP(=O)([O-])OC[C@H]3O[C@@H](n4cnc5c(N)ncnc54)[C@H](OP(=O)([O-])[O-])[C@@H]3O)[C@@H](O)[C@H]2O)C=CC1
- H(+) [hydron]: CHEBI:15378; formula H, charge 1; SMILES [H+]
Right side:
- 4-amino-2,6-dinitrotoluene: CHEBI:77424; formula C7H7N3O4, charge 0; SMILES Cc1c([N+](=O)[O-])cc(N)cc1[N+](=O)[O-]
- NADP(+) [NADP(3−)]: CHEBI:58349; formula C21H25N7O17P3, charge -3; SMILES NC(=O)c1ccc[n+]([C@@H]2O[C@H](COP(=O)([O-])OP(=O)([O-])OC[C@H]3O[C@@H](n4cnc5c(N)ncnc54)[C@H](OP(=O)([O-])[O-])[C@@H]3O)[C@@H](O)[C@H]2O)c1
- H2O [water]: CHEBI:15377; formula H2O, charge 0; SMILES O
Reaction SMILES (left to right): CC1=C([N+](=O)[O-])C=C(NO)C=C1[N+](=O)[O-].NC(=O)C1=CN([C@@H]2O[C@H](COP(=O)([O-])OP(=O)([O-])OC[C@H]3O[C@@H](N4C=NC5=C4N=CN=C5N)[C@H](OP(=O)([O-])[O-])[C@@H]3O)[C@@H](O)[C@H]2O)C=CC1.[H+]>>CC1=C([N+](=O)[O-])C=C(N)C=C1[N+](=O)[O-].NC(=O)C1=CC=C[N+]([C@@H]2O[C@H](COP(=O)([O-])OP(=O)([O-])OC[C@H]3O[C@@H](N4C=NC5=C4N=CN=C5N)[C@H](OP(=O)([O-])[O-])[C@@H]3O)[C@@H](O)[C@H]2O)=C1.[H]O[H]
Status: approved, chemically balanced.
Cross-references: KEGG R08019

Literature: PMID:11055918
